Regulon: NF-YC2 regulon (part 1 of 2)
Species: Arabidopsis thaliana
Database: PlantRegMap
Regulator gene: AT1G56170, nuclear factor Y, subunit C2

Targets (666):
- AT1G01150, Homeodomain-like protein with RING/FYVE/PHD-type zinc finger domain-containing protein: ChIP-seq (seedling)
- AT1G01225, NC domain-containing protein-like protein: ChIP-seq (seedling)
- KEA1 (AT1G01790), K+ efflux antiporter 1: ChIP-seq (seedling)
- ARK2 (AT1G01950), armadillo repeat kinesin 2: ChIP-seq (seedling)
- CER1 (AT1G02205), Fatty acid hydroxylase superfamily: ChIP-seq (seedling)
- TRM82 (AT1G03110), Transducin/WD40 repeat-like superfamily protein: ChIP-seq (seedling)
- AT1G03180, non-structural protein: ChIP-seq (seedling)
- AT1G03200, uncharacterized protein: ChIP-seq (seedling)
- ATDUF1 (AT1G03300), agenet domain protein (DOMAIN OF UNKNOWN FUNCTION 724 1): ChIP-seq (seedling)
- DBE1 (AT1G03310), debranching enzyme 1: ChIP-seq (seedling)
- AT1G04420, NAD(P)-linked oxidoreductase superfamily protein: ChIP-seq (seedling)
- AT1G04985, triacylglycerol lipase-like protein: ChIP-seq (seedling)
- AT1G05440, C-8 sterol isomerase: ChIP-seq (seedling)
- ORA59 (AT1G06160), octadecanoid-responsive AP2/ERF 59: ChIP-seq (seedling)
- FTSH8 (AT1G06430), FTSH protease 8: ChIP-seq (seedling)
- PMD2 (AT1G06530), Tropomyosin-like protein: ChIP-seq (seedling)
- AT1G07050, CCT motif family protein: ChIP-seq (seedling)
- MIR847 (AT1G07051), ncRNA: ChIP-seq (seedling)
- AT1G07310, Calcium-dependent lipid-binding (CaLB domain) family protein: ChIP-seq (seedling)
- AT1G07500, uncharacterized protein: ChIP-seq (seedling)
- AT1G07560, Leucine-rich repeat protein kinase family protein: ChIP-seq (seedling)
- PLL5 (AT1G07630), pol-like 5: ChIP-seq (seedling)
- RPS15A (AT1G07770), ribosomal protein S15A: ChIP-seq (seedling)
- SYP111 (AT1G08560), syntaxin of plants 111: ChIP-seq (seedling)
- AT1G09330, golgi apparatus membrane protein-like protein ECHIDNA protein: ChIP-seq (seedling)
- MYB61 (AT1G09540), myb domain protein 61: ChIP-seq (seedling)
- GRP23 (AT1G10270), glutamine-rich protein 23: ChIP-seq (seedling)
- PUB18 (AT1G10560), plant U-box 18: ChIP-seq (seedling)
- PRS3 (AT1G10700), phosphoribosyl pyrophosphate (PRPP) synthase 3: ChIP-seq (seedling)
- SCAMP2 (AT1G11180), Secretory carrier membrane protein (SCAMP) family protein: ChIP-seq (seedling)
- AT1G11440, uncharacterized protein: ChIP-seq (seedling)
- AT1G11630, Tetratricopeptide repeat (TPR)-like superfamily protein: ChIP-seq (seedling)
- RBP45B (AT1G11650), RNA-binding (RRM/RBD/RNP motifs) family protein: ChIP-seq (seedling)
- AT1G11785, uncharacterized protein: ChIP-seq (seedling)
- AT1G12010, 2-oxoglutarate (2OG) and Fe(II)-dependent oxygenase superfamily protein: ChIP-seq (seedling)
- AT1G12290, Disease resistance protein (CC-NBS-LRR class) family: ChIP-seq (seedling)
- AT1G12300, Tetratricopeptide repeat (TPR)-like superfamily protein: ChIP-seq (seedling)
- AT1G12490, F-box associated ubiquitination effector family protein: ChIP-seq (seedling)
- RPF1 (AT1G12700), RNA processing FACTOR: ChIP-seq (seedling)
- AT1G12830, nucleolin: ChIP-seq (seedling)
- CYP71B2 (AT1G13080), cytochrome P450, family 71, subfamily B, polypeptide 2: ChIP-seq (seedling)
- ORP1D (AT1G13170), OSBP(oxysterol binding protein)-related protein 1D: ChIP-seq (seedling)
- AT1G13370, Histone superfamily protein: ChIP-seq (seedling)
- PAP2 (AT1G13900), Purple acid phosphatases superfamily protein: ChIP-seq (seedling)
- AT1G14185, Glucose-methanol-choline (GMC) oxidoreductase family protein: ChIP-seq (seedling)
- AT1G14270, CAAX amino terminal protease family protein: ChIP-seq (seedling)
- PKS2 (AT1G14280), phytochrome kinase substrate 2: ChIP-seq (seedling)
- MIOX1 (AT1G14520), myo-inositol oxygenase 1: ChIP-seq (seedling)
- THH1 (AT1G14530), tobamovirus multiplication-like protein (DUF1084): ChIP-seq (seedling)
- AT1G15180, MATE efflux family protein: ChIP-seq (seedling)
- AT1G15320, seed dormancy control protein: ChIP-seq (seedling)
- BOR4 (AT1G15460), HCO3- transporter family: ChIP-seq (seedling)
- AT1G15530, Concanavalin A-like lectin protein kinase family protein: ChIP-seq (seedling)
- ADAP (AT1G16060), ARIA-interacting double AP2 domain protein: ChIP-seq (seedling)
- WAKL2 (AT1G16130), wall associated kinase-like 2: ChIP-seq (seedling)
- AT1G16489, ncRNA: ChIP-seq (seedling)
- AT1G16820, vacuolar ATP synthase catalytic subunit-related / V-ATPase-related / vacuolar proton pump-like protein: ChIP-seq (seedling)
- AT1G16825, Reticulon family protein: ChIP-seq (seedling)
- AT1G16850, uncharacterized protein: ChIP-seq (seedling)
- ILP1 (AT1G17210), IAP-like protein 1: ChIP-seq (seedling)
- HAB2 (AT1G17550), homology to ABI2: ChIP-seq (seedling)
- AT1G17620, Late embryogenesis abundant (LEA) hydroxyproline-rich glycoprotein family: ChIP-seq (seedling)
- PEPC1 (AT1G17710), Pyridoxal phosphate phosphatase-related protein: ChIP-seq (seedling)
- GER2 (AT1G17890), NAD(P)-binding Rossmann-fold superfamily protein: ChIP-seq (seedling)
- AT1G18090, 5'-3' exonuclease family protein: ChIP-seq (seedling)
- AT1G18310, glycosyl hydrolase family 81 protein: ChIP-seq (seedling)
- AT1G18320, Mitochondrial import inner membrane translocase subunit Tim17/Tim22/Tim23 family protein: ChIP-seq (seedling)
- BEE1 (AT1G18400), BR enhanced expression 1: ChIP-seq (seedling)
- AT1G18440, Peptidyl-tRNA hydrolase family protein: ChIP-seq (seedling)
- AT1G18940, Nodulin-like / Major Facilitator Superfamily protein: ChIP-seq (seedling)
- AT1G19540, NmrA-like negative transcriptional regulator family protein: ChIP-seq (seedling)
- GAMMA CA1 (AT1G19580), gamma carbonic anhydrase 1: ChIP-seq (seedling)
- AT1G19740, ATP-dependent protease La (LON) domain protein: ChIP-seq (seedling)
- AT1G19930, Galactose oxidase/kelch repeat superfamily protein: ChIP-seq (seedling)
- AT1G20270, 2-oxoglutarate (2OG) and Fe(II)-dependent oxygenase superfamily protein: ChIP-seq (seedling)
- AT1G20490, AMP-dependent synthetase and ligase family protein: ChIP-seq (seedling)
- OPCL1 (AT1G20510), OPC-8:0 CoA ligase1: ChIP-seq (seedling)
- AT1G20515, ncRNA: ChIP-seq (seedling)
- AT1G20816, outer envelope pore-like protein: ChIP-seq (seedling)
- AT1G21200, sequence-specific DNA binding transcription factor: ChIP-seq (seedling)
- AT1G21380, Target of Myb protein 1: ChIP-seq (seedling)
- ZYP1a (AT1G22260), Myosin heavy chain-related protein: ChIP-seq (seedling)
- ZYP1b (AT1G22275), Myosin heavy chain-related protein: ChIP-seq (seedling)
- AT1G22520, MICOS complex subunit Mic10-like protein (DUF543): ChIP-seq (seedling)
- A/N-InvD (AT1G22650), Plant neutral invertase family protein: ChIP-seq (seedling)
- AT1G22910, RNA-binding (RRM/RBD/RNP motifs) family protein: ChIP-seq (seedling)
- GAMMA-ADAPTIN 1 (AT1G23900), gamma-adaptin 1: ChIP-seq (seedling)
- AT1G25375, Metallo-hydrolase/oxidoreductase superfamily protein: ChIP-seq (seedling)
- AT1G26270, Phosphatidylinositol 3- and 4-kinase family protein: ChIP-seq (seedling)
- AT1G27000, GRIP/coiled-coil protein, putative (DUF1664): ChIP-seq (seedling)
- AT1G27050, homeobox leucine zipper protein: ChIP-seq (seedling)
- AT1G27480, alpha/beta-Hydrolases superfamily protein: ChIP-seq (seedling)
- ATCSA-1 (AT1G27840), Transducin/WD40 repeat-like superfamily protein: ChIP-seq (seedling)
- ARAB-1 (AT1G28670), GDSL-like Lipase/Acylhydrolase superfamily protein: ChIP-seq (seedling)
- AT1G28760, guanosine-3',5'-bis (diphosphate) 3'-pyrophosphohydrolase, putative (DUF2215): ChIP-seq (seedling)
- ATS9 (AT1G29150), non-ATPase subunit 9: ChIP-seq (seedling)
- AT1G30290, Tetratricopeptide repeat (TPR)-like superfamily protein: ChIP-seq (seedling)
- AT1G30320, Remorin family protein: ChIP-seq (seedling)
- AAE14 (AT1G30520), acyl-activating enzyme 14: ChIP-seq (seedling)
- AT1G30660, nucleic acid binding protein: ChIP-seq (seedling)
- AT1G30680, toprim domain-containing protein: ChIP-seq (seedling)
- AT1G31258, ncRNA: ChIP-seq (seedling)
- AT1G33970, P-loop containing nucleoside triphosphate hydrolases superfamily protein: ChIP-seq (seedling)
- AT1G34420, leucine-rich repeat transmembrane protein kinase family protein: ChIP-seq (seedling)
- AT1G35180, TRAM, LAG1 and CLN8 (TLC) lipid-sensing domain containing protein: ChIP-seq (seedling)
- AT1G35210, uncharacterized protein: ChIP-seq (seedling)
- CINV1 (AT1G35580), cytosolic invertase 1: ChIP-seq (seedling)
- AT1G43610, Haloacid dehalogenase-like hydrolase (HAD) superfamily protein: ChIP-seq (seedling)
- AT1G44830, Integrase-type DNA-binding superfamily protein: ChIP-seq (seedling)
- TRX5 (AT1G45145), thioredoxin H-type 5: ChIP-seq (seedling)
- 5PTASE11 (AT1G47510), inositol polyphosphate 5-phosphatase 11: ChIP-seq (seedling)
- KU80 (AT1G48050), Ku80 family protein: ChIP-seq (seedling)
- AT1G48360, zinc ion binding/nucleic acid binding/hydrolase: ChIP-seq (seedling)
- GH9C1 (AT1G48930), glycosyl hydrolase 9C1: ChIP-seq (seedling)
- AT1G48953, uncharacterized protein: ChIP-seq (seedling)
- AT1G49230, RING/U-box superfamily protein: ChIP-seq (seedling)
- AT1G49870, myosin-2 heavy chain-like protein: ChIP-seq (seedling)
- AT1G50020, tubulin alpha-6 chain: ChIP-seq (seedling)
- AT1G50270, Pentatricopeptide repeat (PPR) superfamily protein: ChIP-seq (seedling)
- MBP2 (AT1G52030), myrosinase-binding protein 2: ChIP-seq (seedling)
- AT1G52155, uncharacterized protein: ChIP-seq (seedling)
- AT1G53025, Ubiquitin-conjugating enzyme family protein: ChIP-seq (seedling)
- DRP5A (AT1G53140), Dynamin related protein 5A: ChIP-seq (seedling)
- AT1G53450, epstein-barr nuclear antigen: ChIP-seq (seedling)
- AT1G53790, F-box and associated interaction domains-containing protein: ChIP-seq (seedling)
- AT1G54230, Winged helix-turn-helix transcription repressor DNA-binding protein: ChIP-seq (seedling)
- MED9 (AT1G55080), mediator of RNA polymerase II transcription subunit-like protein: ChIP-seq (seedling)
- AT1G55750, BSD domain (BTF2-like transcription factors, Synapse-associated proteins and DOS2-like proteins): ChIP-seq (seedling)
- AT1G56040, HEAT/U-box protein: ChIP-seq (seedling)
- PBG1 (AT1G56450), 20S proteasome beta subunit G1: ChIP-seq (seedling)
- WRR4 (AT1G56510), Disease resistance protein (TIR-NBS-LRR class): ChIP-seq (seedling)
- ZW9 (AT1G58270), TRAF-like family protein: ChIP-seq (seedling)
- CW9 (AT1G59620), Disease resistance protein (CC-NBS-LRR class) family: ChIP-seq (seedling)
- AT1G60160, Potassium transporter family protein: ChIP-seq (seedling)
- AT1G60200, splicing factor PWI domain-containing protein / RNA recognition motif (RRM)-containing protein: ChIP-seq (seedling)
- AT1G60970, SNARE-like superfamily protein: ChIP-seq (seedling)
- NAC025 (AT1G61110), NAC domain containing protein 25: ChIP-seq (seedling)
- DWA3 (AT1G61210), Transducin/WD40 repeat-like superfamily protein: ChIP-seq (seedling)
- FBS1 (AT1G61340), F-box family protein: ChIP-seq (seedling)
- AT1G61740, Sulfite exporter TauE/SafE family protein: ChIP-seq (seedling)
- AT1G62030, Cysteine/Histidine-rich C1 domain family protein: ChIP-seq (seedling)
- AT1G63855, Putative methyltransferase family protein: ChIP-seq (seedling)
- AT1G64050, uncharacterized protein: ChIP-seq (seedling)
- TOM7-2 (AT1G64220), translocase of outer membrane 7 kDa subunit 2: ChIP-seq (seedling)
- AGL38 (AT1G65300), AGAMOUS-like 38: ChIP-seq (seedling)
- FAS1 (AT1G65470), chromatin assembly factor-1 (FASCIATA1) (FAS1): ChIP-seq (seedling)
- AT1G65690, Late embryogenesis abundant (LEA) hydroxyproline-rich glycoprotein family: ChIP-seq (seedling)
- ABO3 (AT1G66600), ABA overly sensitive mutant 3: ChIP-seq (seedling)
- MIR163 (AT1G66725), ncRNA: ChIP-seq (seedling)
- AT1G67470, Protein kinase superfamily protein: ChIP-seq (seedling)
- AT1G67720, Leucine-rich repeat protein kinase family protein: ChIP-seq (seedling)
- AT1G67856, RING/U-box superfamily protein: ChIP-seq (seedling)
- AT1G68340, hypothetical protein (DUF1639): ChIP-seq (seedling)
- WIT2 (AT1G68910), WPP domain-interacting protein 2: ChIP-seq (seedling)
- AOAT2 (AT1G70580), alanine-2-oxoglutarate aminotransferase 2: ChIP-seq (seedling)
- AT1G70581, ncRNA: ChIP-seq (seedling)
- AT1G70600, Ribosomal protein L18e/L15 superfamily protein: ChIP-seq (seedling)
- ABCB26 (AT1G70610), transporter associated with antigen processing protein 1: ChIP-seq (seedling)
- MMZ2 (AT1G70660), MMS ZWEI homologue 2: ChIP-seq (seedling)
- NdhL (AT1G70760), inorganic carbon transport protein-like protein: ChIP-seq (seedling)
- SUC1 (AT1G71880), sucrose-proton symporter 1: ChIP-seq (seedling)
- SUC5 (AT1G71890), Major facilitator superfamily protein: ChIP-seq (seedling)
- AT1G72100, late embryogenesis abundant domain-containing protein / LEA domain-containing protein: ChIP-seq (seedling)
- AT1G72250, Di-glucose binding protein with Kinesin motor domain-containing protein: ChIP-seq (seedling)
- AT1G72480, Lung seven transmembrane receptor family protein: ChIP-seq (seedling)
- iqd8 (AT1G72670), IQ-domain 8: ChIP-seq (seedling)
- PS2 (AT1G73010), inorganic pyrophosphatase 1: ChIP-seq (seedling)
- AT1G73570, HCP-like superfamily protein: ChIP-seq (seedling)
- AT1G73602: ChIP-seq (seedling)
- MPK15 (AT1G73670), MAP kinase 15: ChIP-seq (seedling)
- CPK30 (AT1G74740), calcium-dependent protein kinase 30: ChIP-seq (seedling)
- AT1G74790, catalytics: ChIP-seq (seedling)
- AT1G74800, Galactosyltransferase family protein: ChIP-seq (seedling)
- PTAC2 (AT1G74850), plastid transcriptionally active 2: ChIP-seq (seedling)
- AT1G74940, cyclin-dependent kinase, putative (DUF581): ChIP-seq (seedling)
- AT1G75600, Histone superfamily protein: ChIP-seq (seedling)
- CYCB2;4 (AT1G76310), CYCLIN B2;4: ChIP-seq (seedling)
- ADH1 (AT1G77120), alcohol dehydrogenase 1: ChIP-seq (seedling)
- AT1G77200, Integrase-type DNA-binding superfamily protein: ChIP-seq (seedling)
- APPR6 (AT1G77360), Tetratricopeptide repeat (TPR)-like superfamily protein: ChIP-seq (seedling)
- LAX3 (AT1G77690), uncharacterized protein: ChIP-seq (seedling)
- ARF17 (AT1G77850), auxin response factor 17: ChIP-seq (seedling)
- HAC1 (AT1G79000), histone acetyltransferase of the CBP family 1: ChIP-seq (seedling)
- ALIS5 (AT1G79450), ALA-interacting subunit 5: ChIP-seq (seedling)
- NHX6 (AT1G79610), Na+/H+ antiporter 6: ChIP-seq (seedling)
- PP2-B11 (AT1G80110), phloem protein 2-B11: ChIP-seq (seedling)
- AT1G80120, LURP-one-like protein (DUF567): ChIP-seq (seedling)
- AT1G80130, Tetratricopeptide repeat (TPR)-like superfamily protein: ChIP-seq (seedling)
- AT1G80550, Pentatricopeptide repeat (PPR) superfamily protein: ChIP-seq (seedling)
- SAR3 (AT1G80680), SUPPRESSOR OF AUXIN RESISTANCE 3: ChIP-seq (seedling)
- DRS1 (AT1G80710), DROUGHT SENSITIVE 1: ChIP-seq (seedling)
- ABCG7 (AT2G01320), ABC-2 type transporter family protein: ChIP-seq (seedling)
- HB17 (AT2G01430), homeobox-leucine zipper protein 17: ChIP-seq (seedling)
- PAHX (AT2G01490), phytanoyl-CoA dioxygenase (PhyH) family protein: ChIP-seq (seedling)
- AT2G01720, Ribophorin I: ChIP-seq (seedling)
- AT2G02061, Nucleotide-diphospho-sugar transferase family protein: ChIP-seq (seedling)
- LCR69 (AT2G02100), low-molecular-weight cysteine-rich 69: ChIP-seq (seedling)
- TOM3 (AT2G02180), tobamovirus multiplication protein 3: ChIP-seq (seedling)
- PP2-B10 (AT2G02360), phloem protein 2-B10: ChIP-seq (seedling)
- AT2G02370, SNARE associated Golgi protein family: ChIP-seq (seedling)
- AT2G03550, alpha/beta-Hydrolases superfamily protein: ChIP-seq (seedling)
- AT2G03750, P-loop containing nucleoside triphosphate hydrolases superfamily protein: ChIP-seq (seedling)
- CR88 (AT2G04030), Chaperone protein htpG family protein: ChIP-seq (seedling)
- GRP-3 (AT2G05520), glycine-rich protein 3: ChIP-seq (seedling)
- AT2G05760, Xanthine/uracil permease family protein: ChIP-seq (seedling)
- AT2G13665, ncRNA: ChIP-seq (seedling)
- SERK4 (AT2G13790), somatic embryogenesis receptor-like kinase 4: ChIP-seq (seedling)
- AT2G14520, CBS domain protein (DUF21): ChIP-seq (seedling)
- SQN (AT2G15790), peptidyl-prolyl cis-trans isomerase / cyclophilin-40 (CYP40) / rotamase: ChIP-seq (seedling)
- AT2G17670, Tetratricopeptide repeat (TPR)-like superfamily protein: ChIP-seq (seedling)
- TAF14 (AT2G18000), TBP-associated factor 14: ChIP-seq (seedling)
- AT2G18193, P-loop containing nucleoside triphosphate hydrolases superfamily protein: ChIP-seq (seedling)
- AT2G18340, late embryogenesis abundant domain-containing protein / LEA domain-containing protein: ChIP-seq (seedling)
- AT2G18740, Small nuclear ribonucleoprotein family protein: ChIP-seq (seedling)
- HXK2 (AT2G19860), hexokinase 2: ChIP-seq (seedling)
- AT2G19940, Putative N-acetyl-gamma-glutamyl-phosphate reductase: ChIP-seq (seedling)
- AT2G20835, uncharacterized protein: ChIP-seq (seedling)
- AT2G21500, RING/U-box superfamily protein: ChIP-seq (seedling)
- AT2G21530, SMAD/FHA domain-containing protein: ChIP-seq (seedling)
- SKIP6 (AT2G21950), SKP1 interacting partner 6: ChIP-seq (seedling)
- UBA1A (AT2G22090), RNA-binding (RRM/RBD/RNP motifs) family protein: ChIP-seq (seedling)
- TPPE (AT2G22190), Haloacid dehalogenase-like hydrolase (HAD) superfamily protein: ChIP-seq (seedling)
- PFK5 (AT2G22480), phosphofructokinase 5: ChIP-seq (seedling)
- AT2G22650, FAD-dependent oxidoreductase family protein: ChIP-seq (seedling)
- AT2G22660, DNA-binding protein, putative (duplicated DUF1399): ChIP-seq (seedling)
- AT2G22820, uncharacterized protein: ChIP-seq (seedling)
- scpl10 (AT2G23000), serine carboxypeptidase-like 10: ChIP-seq (seedling)
- PAB4 (AT2G23350), poly(A) binding protein 4: ChIP-seq (seedling)
- AT2G24130, Leucine-rich receptor-like protein kinase family protein: ChIP-seq (seedling)
- AT2G24240, BTB/POZ domain with WD40/YVTN repeat-like protein: ChIP-seq (seedling)
- AT2G24290, ubiquitin-associated protein (DUF1068): ChIP-seq (seedling)
- AT2G24310, TPRXL: ChIP-seq (seedling)
- MIR825 (AT2G26211), ncRNA: ChIP-seq (seedling)
- SCAB1 (AT2G26770), plectin-like protein: ChIP-seq (seedling)
- AT2G27590, S-adenosyl-L-methionine-dependent methyltransferases superfamily protein: ChIP-seq (seedling)
- HAI3 (AT2G29380), highly ABA-induced PP2C protein 3: ChIP-seq (seedling)
- AT2G29510, hypothetical protein (DUF3527): ChIP-seq (seedling)
- SWAP70 (AT2G30880), Pleckstrin homology (PH) domain-containing protein: ChIP-seq (seedling)
- AT2G30945, ncRNA: ChIP-seq (seedling)
- STH (AT2G31380), salt tolerance homologue: ChIP-seq (seedling)
- ARI11 (AT2G31780), RING/U-box superfamily protein: ChIP-seq (seedling)
- GSL03 (AT2G31960), glucan synthase-like 3: ChIP-seq (seedling)
- HDG3 (AT2G32370), homeodomain GLABROUS 3: ChIP-seq (seedling)
- AT2G32380, Transmembrane protein 97, Putative: ChIP-seq (seedling)
- AT2G32650, RmlC-like cupins superfamily protein: ChIP-seq (seedling)
- RD20 (AT2G33380), Caleosin-related family protein: ChIP-seq (seedling)
- AT2G33510, ATP-dependent RNA helicase: ChIP-seq (seedling)
- AT2G33847, uncharacterized protein: ChIP-seq (seedling)
- LHB1B1 (AT2G34430), light-harvesting chlorophyll-protein complex II subunit B1: ChIP-seq (seedling)
- TO1 (AT2G35010), thioredoxin O1: ChIP-seq (seedling)
- LEA18 (AT2G35300), Late embryogenesis abundant protein, group 1 protein: ChIP-seq (seedling)
- AT2G36200, P-loop containing nucleoside triphosphate hydrolases superfamily protein: ChIP-seq (seedling)
- AT2G36540, Haloacid dehalogenase-like hydrolase (HAD) superfamily protein: ChIP-seq (seedling)
- AT2G36550, haloacid dehalogenase-like hydrolase family protein: ChIP-seq (seedling)
- AT2G36630, Sulfite exporter TauE/SafE family protein: ChIP-seq (seedling)
- PAL1 (AT2G37040), PHE ammonia lyase 1: ChIP-seq (seedling)
- ORC2 (AT2G37560), origin recognition complex second largest subunit 2: ChIP-seq (seedling)
- AT2G37880, MIZU-KUSSEI-like protein (Protein of unknown function, DUF617): ChIP-seq (seedling)
- AT2G38150, alpha 1,4-glycosyltransferase family protein: ChIP-seq (seedling)
- AT2G38450, Sel1 repeat protein: ChIP-seq (seedling)
- AT2G38465, uncharacterized protein: ChIP-seq (seedling)
- AT2G38800, Plant calmodulin-binding protein-like protein: ChIP-seq (seedling)
- ERO2 (AT2G38960), endoplasmic reticulum oxidoreductins 2: ChIP-seq (seedling)
- AT2G39260, regulator of nonsense transcripts UPF2: ChIP-seq (seedling)
- AT2G39280, Ypt/Rab-GAP domain of gyp1p superfamily protein: ChIP-seq (seedling)
- PGP1 (AT2G39290), phosphatidylglycerolphosphate synthase 1: ChIP-seq (seedling)
- ABCG1 (AT2G39350), ABC-2 type transporter family protein: ChIP-seq (seedling)
- ELF4 (AT2G40080), EARLY FLOWERING-like protein (DUF1313): ChIP-seq (seedling)
- GEA6 (AT2G40170), Stress induced protein: ChIP-seq (seedling)
- WRKY54 (AT2G40750), WRKY DNA-binding protein 54: ChIP-seq (seedling)
- ATG18C (AT2G40810), autophagy-like protein: ChIP-seq (seedling)
- M10 (AT2G41280), late embryogenesis abundant protein (M10) / LEA protein M10: ChIP-seq (seedling)
- AT2G42190, rho GTPase-activating gacO-like protein: ChIP-seq (seedling)
- AT2G42510, survival motor neuron interacting protein: ChIP-seq (seedling)
- COR15B (AT2G42530), cold regulated 15b: ChIP-seq (seedling)
- NPG1 (AT2G43040), tetratricopeptide repeat (TPR)-containing protein: ChIP-seq (seedling)
- AT2G44310, Calcium-binding EF-hand family protein: ChIP-seq (seedling)
- CYP76C2 (AT2G45570), cytochrome P450, family 76, subfamily C, polypeptide 2: ChIP-seq (seedling)
- AT2G45620, Nucleotidyltransferase family protein: ChIP-seq (seedling)
- AT2G45695, Ubiquitin related modifier 1: ChIP-seq (seedling)
- ROPGEF4 (AT2G45890), RHO guanyl-nucleotide exchange factor 4: ChIP-seq (seedling)
- CNGC12 (AT2G46450), cyclic nucleotide-gated channel 12: ChIP-seq (seedling)
- ARF11 (AT2G46530), auxin response factor 11: ChIP-seq (seedling)
- MIR408 (AT2G47015), ncRNA: ChIP-seq (seedling)
- UPB1 (AT2G47270), transcription factor UPBEAT protein: ChIP-seq (seedling)
- NDT1 (AT2G47490), NAD+ transporter 1: ChIP-seq (seedling)
- MHX (AT2G47600), magnesium/proton exchanger: ChIP-seq (seedling)
- AT3G01142, ncRNA: ChIP-seq (seedling)
- TPLATE (AT3G01780), ARM repeat superfamily protein: ChIP-seq (seedling)
- COBL1 (AT3G02210), COBRA-like protein 1 precursor: ChIP-seq (seedling)
- VTC4 (AT3G02870), Inositol monophosphatase family protein: ChIP-seq (seedling)
- MCC1 (AT3G02980), MEIOTIC CONTROL OF CROSSOVERS1: ChIP-seq (seedling)
- HSFA1E (AT3G02990), heat shock transcription factor A1E: ChIP-seq (seedling)
- AT3G03060, P-loop containing nucleoside triphosphate hydrolases superfamily protein: ChIP-seq (seedling)
- AT3G03130, lisH domain-like protein: ChIP-seq (seedling)
- AT3G03702, ncRNA: ChIP-seq (seedling)
- AT3G03920, H/ACA ribonucleoprotein complex, subunit Gar1/Naf1 protein: ChIP-seq (seedling)
- AT3G04960, trichohyalin, putative (DUF3444): ChIP-seq (seedling)
- AT3G05180, GDSL-like Lipase/Acylhydrolase superfamily protein: ChIP-seq (seedling)
- NP3 (AT3G06030), NPK1-related protein kinase 3: ChIP-seq (seedling)
- AT3G06280, F-box associated ubiquitination effector family protein: ChIP-seq (seedling)
- AT3G06868, vitellogenin-like protein: ChIP-seq (seedling)
- AT3G07030, Alba DNA/RNA-binding protein: ChIP-seq (seedling)
- AT3G07590, Small nuclear ribonucleoprotein family protein: ChIP-seq (seedling)
- AT3G08520, Ribosomal protein L41 family: ChIP-seq (seedling)
- AT3G08930, LMBR1-like membrane protein: ChIP-seq (seedling)
- APX2 (AT3G09640), ascorbate peroxidase 2: ChIP-seq (seedling)
- MCM8 (AT3G09660), minichromosome maintenance 8: ChIP-seq (seedling)
- AT3G09720, P-loop containing nucleoside triphosphate hydrolases superfamily protein: ChIP-seq (seedling)
- AT3G09860, actin T1-like protein: ChIP-seq (seedling)
- AT3G09960, Calcineurin-like metallo-phosphoesterase superfamily protein: ChIP-seq (seedling)
- MEE67 (AT3G10110), Mitochondrial import inner membrane translocase subunit Tim17/Tim22/Tim23 family protein: ChIP-seq (seedling)
- AT3G10310, P-loop nucleoside triphosphate hydrolases superfamily protein with CH (Calponin Homology) domain-containing protein: ChIP-seq (seedling)
- PAL4 (AT3G10340), phenylalanine ammonia-lyase 4: ChIP-seq (seedling)
- AT3G10880, tropomyosin: ChIP-seq (seedling)
- ATE2 (AT3G11240), arginine-tRNA protein transferase 2: ChIP-seq (seedling)
- AT3G11285, tRNA-Arg: ChIP-seq (seedling)
- AT3G12170, Chaperone DnaJ-domain superfamily protein: ChIP-seq (seedling)
- AT3G12420, Polynucleotidyl transferase, ribonuclease H-like superfamily protein: ChIP-seq (seedling)
- AT3G13130, uncharacterized protein: ChIP-seq (seedling)
- ATSPO11-1 (AT3G13170), Spo11/DNA topoisomerase VI, subunit A protein: ChIP-seq (seedling)
- AT3G13930, Dihydrolipoamide acetyltransferase, long form protein: ChIP-seq (seedling)
- AT3G14067, Subtilase family protein: ChIP-seq (seedling)
- HAOX2 (AT3G14150), Aldolase-type TIM barrel family protein: ChIP-seq (seedling)
- AT3G14330, Tetratricopeptide repeat (TPR)-like superfamily protein: ChIP-seq (seedling)
- AT3G14340, uncharacterized protein: ChIP-seq (seedling)
- RABA1g (AT3G15060), RAB GTPase homolog A1G: ChIP-seq (seedling)
- AT3G15290, 3-hydroxyacyl-CoA dehydrogenase family protein: ChIP-seq (seedling)
- PIFI (AT3G15840), post-illumination chlorophyll fluorescence increase: ChIP-seq (seedling)
- FAD5 (AT3G15850), fatty acid desaturase 5: ChIP-seq (seedling)
- UGT88A1 (AT3G16520), UDP-glucosyl transferase 88A1: ChIP-seq (seedling)
- TAS3 (AT3G17185), ncRNA: ChIP-seq (seedling)
- AT3G17261, uncharacterized protein: ChIP-seq (seedling)
- ECT6 (AT3G17330), evolutionarily conserved C-terminal region 6: ChIP-seq (seedling)
